Enzyme: poly(ribitol-phosphate) beta-N-acetylglucosaminyltransferase
EC 2.4.1.355
Class: Transferases > Glycosyltransferases > Hexosyltransferases
Systematic name: UDP-N-acetyl-alpha-D-glucosamine:4-O-(D-ribitylphospho)n-di[(2R)-1-glycerophospho]-N-acetyl-beta-D-mannosaminyl-(1->4)-N-acetyl-alpha-D-glucosaminyl-diphospho-ditrans,octacis-undecaprenol beta-N-acetyl-D-glucosaminyltransferase (configuration-inverting)
Also called: TarS

Reaction
* n UDP-N-acetyl-alpha-D-glucosamine + 4-O-(D-ribitylphospho)n-di[(2R)-1-glycerophospho]-N-acetyl-beta-D-mannosaminyl-(1->4)-N-acetyl-alpha-D-glucosaminyl-diphospho-ditrans,octacis-undecaprenol = n UDP + 4-O-(2-N-acetyl-beta-D-glucosaminyl-D-ribitylphospho)n-di[(2R)-1-glycerophospho]-N-acetyl-beta-D-mannosaminyl-(1->4)-N-acetyl-alpha-D-glucosaminyl-diphospho-ditrans,octacis-undecaprenol

Reactions in KEGG
* G10558 + UDP-N-acetyl-D-glucosamine <=> G13127 + UDP (R12316)
* n UDP-N-acetyl-alpha-D-glucosamine + 4-O-(D-Ribitylphospho)n-di[(2R)-1-glycerophospho]-N-acetyl-beta-D-mannosaminyl-(1->4)-N-acetyl-alpha-D-glucosaminyl-diphospho-ditrans,octacis-undecaprenol <=> n UDP + 4-O-(2-N-Acetyl-beta-D-glucosaminyl-D-ribitylphospho)n-di[(2R)-1-glycerophospho]-N-acetyl-beta-D-mannosaminyl-(1->4)-N-acetyl-alpha-D-glucosaminyl-diphospho-ditrans,octacis-undecaprenol (R12014)
* n UDP-N-acetyl-D-glucosamine + G13173 <=> n UDP + beta-O-GlcNAcylated WTA (R12872)

Substrates
* UDP-N-acetyl-alpha-D-glucosamine; 4-O-(D-ribitylphospho)n-di[(2R)-1-glycerophospho]-N-acetyl-beta-D-mannosaminyl-(1->4)-N-acetyl-alpha-D-glucosaminyl-diphospho-ditrans,octacis-undecaprenol

Products
* UDP; 4-O-(2-N-acetyl-beta-D-glucosaminyl-D-ribitylphospho)n-di[(2R)-1-glycerophospho]-N-acetyl-beta-D-mannosaminyl-(1->4)-N-acetyl-alpha-D-glucosaminyl-diphospho-ditrans,octacis-undecaprenol

Pathways
* Teichoic acid biosynthesis (map00552)

Comment
* Involved in the biosynthesis of poly(ribitol-phosphate) teichoic acids in the cell wall of the bacterium Staphylococcus aureus. This enzyme adds an N-acetyl-beta-D-glucosamine to the OH group at the 2 position of the ribitol phosphate units. cf. EC 2.4.1.70 [poly(ribitol-phosphate) alpha-N-acetylglucosaminyltransferase].

Orthologs
* poly(ribitol-phosphate) beta-N-acetylglucosaminyltransferase (tarS, K22708)

History
* EC 2.4.1.355 created 2018

References
* NATHENSON SG and STROMINGER JL. ENZYMATIC SYNTHESIS OF N-ACETYLGLUCOSAMINYLRIBITOL LINKAGES IN TEICHOIC ACID FROM STAPHYLOCOCCUS AUREUS, STRAIN COPENHAGEN. J Biol Chem 238:3161-9 (1963) PMID:14085356
* Brown S et al. Methicillin resistance in Staphylococcus aureus requires glycosylated wall teichoic acids. Proc Natl Acad Sci U S A 109:18909-14 (2012) PMID:23027967
* Sobhanifar S et al. Structure and Mechanism of Staphylococcus aureus TarS, the Wall Teichoic Acid beta-glycosyltransferase Involved in Methicillin Resistance. PLoS Pathog 12:e1006067 (2016) PMID:27973583
